Benzo(a)pyrene (part 14 of 18)
Mus musculus, Comparative Toxicogenomics Database, MeSH D001564

- [Benzo(a)pyrene co-treated with benz(a)anthracene co-treated with benzo(b)fluoranthene co-treated with chrysene] results in decreased expression of MDM4 mRNA (PMID 27858113)
- [Benzo(a)pyrene co-treated with benz(a)anthracene co-treated with benzo(b)fluoranthene co-treated with chrysene] results in decreased expression of MDN1 mRNA (PMID 27858113)
- [sodium arsenite co-treated with Benzo(a)pyrene] results in increased expression of METTL3 protein (PMID 37972769)
- [Benzo(a)pyrene co-treated with benz(a)anthracene co-treated with benzo(b)fluoranthene co-treated with chrysene] results in decreased expression of MFAP1B mRNA (PMID 27858113)
- [Benzo(a)pyrene co-treated with benz(a)anthracene co-treated with benzo(b)fluoranthene co-treated with chrysene] results in decreased expression of MFAP2 mRNA (PMID 27858113)
- [Benzo(a)pyrene co-treated with benz(a)anthracene co-treated with benzo(b)fluoranthene co-treated with chrysene] results in increased expression of MFAP4 mRNA (PMID 27858113)
- [Benzo(a)pyrene co-treated with Dextran Sulfate] results in increased expression of MFGE8 mRNA (PMID 26271895)
- [Benzo(a)pyrene co-treated with benz(a)anthracene co-treated with benzo(b)fluoranthene co-treated with chrysene] results in decreased expression of MGAT2 mRNA (PMID 27858113)
- [Benzo(a)pyrene co-treated with benz(a)anthracene co-treated with benzo(b)fluoranthene co-treated with chrysene] results in decreased expression of MGLL mRNA (PMID 27858113)
- [Benzo(a)pyrene co-treated with benz(a)anthracene co-treated with benzo(b)fluoranthene co-treated with chrysene] results in increased expression of MGMT mRNA (PMID 27858113)
- [Benzo(a)pyrene co-treated with benz(a)anthracene co-treated with benzo(b)fluoranthene co-treated with chrysene] results in decreased expression of MIDEAS mRNA (PMID 27858113)
- Aspirin inhibits the reaction [Benzo(a)pyrene results in decreased expression of MIR1306 mRNA] (PMID 37364758)
- Aspirin inhibits the reaction [Benzo(a)pyrene results in increased expression of MIR199B mRNA] (PMID 37364758)
- Aspirin inhibits the reaction [Benzo(a)pyrene results in decreased expression of MIR26B mRNA] (PMID 37364758)
- [benz(a)anthracene co-treated with benzo(b)fluoranthene co-treated with Benzo(a)pyrene co-treated with chrysene] results in increased expression of MKI67 protein (PMID 38237855)
- [Benzo(a)pyrene co-treated with benz(a)anthracene co-treated with benzo(b)fluoranthene co-treated with chrysene] results in increased expression of MKI67 mRNA (PMID 27858113)
- [Benzo(a)pyrene co-treated with benz(a)anthracene co-treated with benzo(b)fluoranthene co-treated with chrysene] results in decreased expression of MMP14 mRNA (PMID 27858113)
- [4-(5-benzo(1,3)dioxol-5-yl-4-pyridin-2-yl-1H-imidazol-2-yl)benzamide co-treated with Benzo(a)pyrene] results in decreased expression of MMP2 mRNA (PMID 33429317)
- baicalein inhibits the reaction [Benzo(a)pyrene results in increased expression of MMP2 mRNA] (PMID 22369883)
- galangin inhibits the reaction [Benzo(a)pyrene results in increased expression of MMP2 mRNA] (PMID 33663268)
- [Benzo(a)pyrene co-treated with benz(a)anthracene co-treated with benzo(b)fluoranthene co-treated with chrysene] results in increased expression of MMP8 mRNA (PMID 27858113)
- baicalein inhibits the reaction [Benzo(a)pyrene results in increased expression of MMP9 mRNA] (PMID 22369883)
- galangin inhibits the reaction [Benzo(a)pyrene results in increased expression of MMP9 mRNA] (PMID 33663268)
- [Benzo(a)pyrene co-treated with benz(a)anthracene co-treated with benzo(b)fluoranthene co-treated with chrysene] results in increased expression of MMRN2 mRNA (PMID 27858113)
- [Benzo(a)pyrene co-treated with benz(a)anthracene co-treated with benzo(b)fluoranthene co-treated with chrysene] results in decreased expression of MPEG1 mRNA (PMID 27858113)
- [arsenite co-treated with Benzo(a)pyrene] results in decreased expression of MPO mRNA (PMID 15894712)
- gingerol inhibits the reaction [Benzo(a)pyrene results in increased activity of MPO protein] (PMID 31004597)
- [Benzo(a)pyrene co-treated with benz(a)anthracene co-treated with benzo(b)fluoranthene co-treated with chrysene] results in increased expression of MS4A1 mRNA (PMID 27858113)
- [Benzo(a)pyrene co-treated with benz(a)anthracene co-treated with benzo(b)fluoranthene co-treated with chrysene] results in increased expression of MS4A4C mRNA (PMID 27858113)
- [Benzo(a)pyrene co-treated with benz(a)anthracene co-treated with benzo(b)fluoranthene co-treated with chrysene] results in decreased expression of MSLN mRNA (PMID 27858113)
- [corannulene co-treated with Benzo(a)pyrene] results in increased expression of MSLN mRNA (PMID 32417428)
- [Benzo(a)pyrene co-treated with benz(a)anthracene co-treated with benzo(b)fluoranthene co-treated with chrysene] results in increased expression of MSR1 mRNA (PMID 27858113)
- Acetylcysteine inhibits the reaction [Benzo(a)pyrene results in increased expression of MSTN mRNA] (PMID 35567930)
- [corannulene co-treated with Benzo(a)pyrene] results in decreased expression of MT1 mRNA (PMID 32417428)
- [arsenite co-treated with Benzo(a)pyrene] results in increased expression of MT2 mRNA (PMID 15894712)
- [corannulene co-treated with Benzo(a)pyrene] results in decreased expression of MT2 mRNA (PMID 32417428)
- [Benzo(a)pyrene co-treated with benz(a)anthracene co-treated with benzo(b)fluoranthene co-treated with chrysene] results in increased expression of MTHFD1L mRNA (PMID 27858113)
- [Benzo(a)pyrene co-treated with benz(a)anthracene co-treated with benzo(b)fluoranthene co-treated with chrysene] results in increased expression of MTMR10 mRNA (PMID 27858113)
- [Benzo(a)pyrene co-treated with benz(a)anthracene co-treated with benzo(b)fluoranthene co-treated with chrysene] results in decreased expression of MYADM mRNA (PMID 27858113)
- Budesonide inhibits the reaction [Benzo(a)pyrene results in increased expression of MYC mRNA] (PMID 15969944)
- epicatechin gallate inhibits the reaction [Benzo(a)pyrene results in increased expression of MYC mRNA] (PMID 18656336)
- epigallocatechin gallate inhibits the reaction [Benzo(a)pyrene results in increased expression of MYC mRNA] (PMID 18656336)
- galangin inhibits the reaction [Benzo(a)pyrene results in increased expression of MYC mRNA] (PMID 33663268)
- theaflavin inhibits the reaction [Benzo(a)pyrene results in increased expression of MYC mRNA] (PMID 18656336)
- [Benzo(a)pyrene co-treated with benz(a)anthracene co-treated with benzo(b)fluoranthene co-treated with chrysene] results in increased expression of MYO1G mRNA (PMID 27858113)
- [arsenite co-treated with Benzo(a)pyrene] results in decreased expression of NAPB mRNA (PMID 15894712)
- [Benzo(a)pyrene co-treated with benz(a)anthracene co-treated with benzo(b)fluoranthene co-treated with chrysene] results in increased expression of NAT8 mRNA (PMID 27858113)
- [arsenite co-treated with Benzo(a)pyrene] results in decreased expression of NBEA mRNA (PMID 15894712)
- [Benzo(a)pyrene co-treated with benz(a)anthracene co-treated with benzo(b)fluoranthene co-treated with chrysene] results in increased expression of NCAPH mRNA (PMID 27858113)
- [Benzo(a)pyrene co-treated with benz(a)anthracene co-treated with benzo(b)fluoranthene co-treated with chrysene] results in decreased expression of NCBP2 mRNA (PMID 27858113)
- [Benzo(a)pyrene co-treated with benz(a)anthracene co-treated with benzo(b)fluoranthene co-treated with chrysene] results in decreased expression of NCBP3 mRNA (PMID 27858113)
- galangin inhibits the reaction [Benzo(a)pyrene results in increased expression of NCOA1 mRNA] (PMID 33663268)
- [Benzo(a)pyrene co-treated with benz(a)anthracene co-treated with benzo(b)fluoranthene co-treated with chrysene] results in decreased expression of ND4L mRNA (PMID 27858113)
- [Benzo(a)pyrene co-treated with benz(a)anthracene co-treated with benzo(b)fluoranthene co-treated with chrysene] results in decreased expression of ND6 mRNA (PMID 27858113)
- [Benzo(a)pyrene co-treated with Dextran Sulfate] results in increased expression of NEDD4 mRNA (PMID 26271895)
- [Benzo(a)pyrene co-treated with benz(a)anthracene co-treated with benzo(b)fluoranthene co-treated with chrysene] results in increased expression of NEU2 mRNA (PMID 27858113)
- [Benzo(a)pyrene co-treated with benz(a)anthracene co-treated with benzo(b)fluoranthene co-treated with chrysene] results in decreased expression of NFATC1 mRNA (PMID 27858113)
- [Benzo(a)pyrene co-treated with benz(a)anthracene co-treated with benzo(b)fluoranthene co-treated with chrysene] results in increased expression of NFE2 mRNA (PMID 27858113)
- Benzo(a)pyrene promotes the reaction [NFE2L2 protein binds to NQO1 promoter] (PMID 21569840)
- Benzo(a)pyrene results in increased expression of and affects the localization of NFE2L2 protein (PMID 21569840)
- [chromium hexavalent ion co-treated with Benzo(a)pyrene] affects the expression of NFE2L2 mRNA (PMID 25820237)
- [chromium hexavalent ion co-treated with Benzo(a)pyrene] affects the expression of NFE2L2 protein (PMID 25820237)
- [Curcumin co-treated with Benzo(a)pyrene] affects the localization of NFE2L2 protein (PMID 18321868)
- hesperetin inhibits the reaction [Benzo(a)pyrene results in decreased expression of NFE2L2 protein] (PMID 26546711)
- NFE2L2 mutant form inhibits the reaction [Benzo(a)pyrene results in increased expression of NQO1 mRNA] (PMID 21569840)
- NFE2L2 mutant form inhibits the reaction [Benzo(a)pyrene results in increased expression of NQO1 protein] (PMID 21569840)
- NFE2L2 results in decreased susceptibility to Benzo(a)pyrene (PMID 23056183)
- [Benzo(a)pyrene co-treated with benz(a)anthracene co-treated with benzo(b)fluoranthene co-treated with chrysene] results in decreased expression of NFIL3 mRNA (PMID 27858113)
- Docosahexaenoic Acids inhibits the reaction [Benzo(a)pyrene results in increased activity of NFKB1 protein] (PMID 27329536)
- Docosahexaenoic Acids inhibits the reaction [[Lipopolysaccharides co-treated with Benzo(a)pyrene] results in increased activity of NFKB1 protein] (PMID 27329536)
- [Lipopolysaccharides co-treated with Benzo(a)pyrene] results in increased activity of NFKB1 protein (PMID 27329536)
- [Benzo(a)pyrene co-treated with benz(a)anthracene co-treated with benzo(b)fluoranthene co-treated with chrysene] results in increased expression of NHLRC2 mRNA (PMID 27858113)
- [Benzo(a)pyrene co-treated with benz(a)anthracene co-treated with benzo(b)fluoranthene co-treated with chrysene] results in decreased expression of NKTR mRNA (PMID 27858113)
- [corannulene co-treated with Benzo(a)pyrene] results in decreased expression of NOS1AP mRNA (PMID 32417428)
- baicalein inhibits the reaction [Benzo(a)pyrene results in increased expression of NOS2 protein] (PMID 22369883)
- carvacrol inhibits the reaction [Benzo(a)pyrene results in increased expression of NOS2 protein] (PMID 29019276)
- galangin inhibits the reaction [Benzo(a)pyrene results in increased expression of NOS2 mRNA] (PMID 33663268)
- gingerol inhibits the reaction [Benzo(a)pyrene results in increased expression of NOS2 protein] (PMID 31004597)
- [Benzo(a)pyrene co-treated with benz(a)anthracene co-treated with benzo(b)fluoranthene co-treated with chrysene] results in decreased expression of NOTCH1 mRNA (PMID 27858113)
- [lipopolysaccharide, E coli O55-B5 co-treated with Benzo(a)pyrene] affects the expression of NOX1 mRNA (PMID 28987381)
- [Benzo(a)pyrene co-treated with benz(a)anthracene co-treated with benzo(b)fluoranthene co-treated with chrysene] results in decreased expression of NPHP1 mRNA (PMID 27858113)
- [Benzo(a)pyrene co-treated with benz(a)anthracene co-treated with benzo(b)fluoranthene co-treated with chrysene] results in increased expression of NPR3 mRNA (PMID 27858113)
- [Benzo(a)pyrene co-treated with Dextran Sulfate] results in increased expression of NPTX1 mRNA (PMID 26271895)
- [Benzo(a)pyrene co-treated with benz(a)anthracene co-treated with benzo(b)fluoranthene co-treated with chrysene] results in increased expression of NPY1R mRNA (PMID 27858113)
- Acetylcysteine promotes the reaction [Benzo(a)pyrene results in increased expression of NQO1 protein] (PMID 21569840)
- Arsenic promotes the reaction [Benzo(a)pyrene results in increased expression of NQO1 mRNA] (PMID 15337587)
- [arsenite co-treated with Benzo(a)pyrene] results in increased expression of NQO1 mRNA (PMID 15894712)
- [Azacitidine co-treated with Butyrates] inhibits the reaction [Chromium inhibits the reaction [Benzo(a)pyrene results in increased expression of NQO1 mRNA]] (PMID 17682057)
- Azacitidine inhibits the reaction [Chromium inhibits the reaction [Benzo(a)pyrene results in increased expression of NQO1 mRNA]] (PMID 17682057)
- [Benzo(a)pyrene co-treated with sodium bichromate] results in decreased expression of NQO1 mRNA (PMID 22613061)
- Benzo(a)pyrene promotes the reaction [sodium bichromate results in decreased expression of NQO1 mRNA] (PMID 22613061)
- Benzo(a)pyrene results in increased activity of and results in increased expression of NQO1 protein (PMID 21362632)
- Butyrates inhibits the reaction [Chromium inhibits the reaction [Benzo(a)pyrene results in increased expression of NQO1 mRNA]] (PMID 17682057)
- Cadmium promotes the reaction [Benzo(a)pyrene results in increased expression of NQO1 mRNA] (PMID 15337587)
- Capsaicin inhibits the reaction [Benzo(a)pyrene results in decreased activity of NQO1 protein] (PMID 19449198)
- Chromium inhibits the reaction [Benzo(a)pyrene results in increased activity of NQO1 protein] (PMID 15337587)
- Chromium inhibits the reaction [Benzo(a)pyrene results in increased expression of NQO1 mRNA] (PMID 15337587, 17682057)
- galangin inhibits the reaction [Benzo(a)pyrene results in increased expression of NQO1 mRNA] (PMID 33663268)
- Hydrogen Peroxide inhibits the reaction [Benzo(a)pyrene results in increased expression of NQO1 protein] (PMID 21569840)
- [lipopolysaccharide, E coli O55-B5 co-treated with Benzo(a)pyrene] affects the activity of NQO1 protein (PMID 28987381)
- Lipopolysaccharides inhibits the reaction [Benzo(a)pyrene results in increased activity of NQO1 protein] (PMID 25911668)
- nickel chloride inhibits the reaction [Benzo(a)pyrene results in increased expression of NQO1 mRNA] (PMID 14645679)
- POR protein affects the reaction [Benzo(a)pyrene results in increased activity of and results in increased expression of NQO1 protein] (PMID 21362632)
- [Potassium Dichromate co-treated with potassium chromate(VI)] inhibits the reaction [Benzo(a)pyrene results in increased expression of NQO1 mRNA] (PMID 14625279)
- [lipopolysaccharide, E coli O55-B5 co-treated with Benzo(a)pyrene] affects the expression of NQO2 mRNA (PMID 28987381)
- [Benzo(a)pyrene co-treated with benz(a)anthracene co-treated with benzo(b)fluoranthene co-treated with chrysene] results in increased expression of NR1D1 mRNA (PMID 27858113)
- [Benzo(a)pyrene co-treated with benz(a)anthracene co-treated with benzo(b)fluoranthene co-treated with chrysene] results in increased expression of NR1D2 mRNA (PMID 27858113)
- [arsenite co-treated with Benzo(a)pyrene] results in decreased expression of NR4A1 mRNA (PMID 15894712)
- [Benzo(a)pyrene co-treated with benz(a)anthracene co-treated with benzo(b)fluoranthene co-treated with chrysene] results in decreased expression of NRCAM mRNA (PMID 27858113)
- [Benzo(a)pyrene co-treated with benz(a)anthracene co-treated with benzo(b)fluoranthene co-treated with chrysene] results in decreased expression of NSD1 mRNA (PMID 27858113)
- [Benzo(a)pyrene co-treated with benz(a)anthracene co-treated with benzo(b)fluoranthene co-treated with chrysene] results in increased expression of NT5DC2 mRNA (PMID 27858113)
- Quercetin inhibits the reaction [Benzo(a)pyrene results in increased activity of NT5E protein] (PMID 18057710)
- [Benzo(a)pyrene co-treated with benz(a)anthracene co-treated with benzo(b)fluoranthene co-treated with chrysene] results in decreased expression of NTN1 mRNA (PMID 27858113)
- [Benzo(a)pyrene co-treated with benz(a)anthracene co-treated with benzo(b)fluoranthene co-treated with chrysene] results in decreased expression of NUFIP2 mRNA (PMID 27858113)
- [Potassium Dichromate co-treated with potassium chromate(VI)] inhibits the reaction [Benzo(a)pyrene results in increased expression of NUMBL mRNA] (PMID 14625279)
- [Benzo(a)pyrene co-treated with benz(a)anthracene co-treated with benzo(b)fluoranthene co-treated with chrysene] results in decreased expression of NXPH3 mRNA (PMID 27858113)
- [Benzo(a)pyrene co-treated with benz(a)anthracene co-treated with benzo(b)fluoranthene co-treated with chrysene] results in decreased expression of OGA mRNA (PMID 27858113)
- Capsaicin inhibits the reaction [Benzo(a)pyrene results in decreased expression of OGDH] (PMID 18023135)
- [Benzo(a)pyrene co-treated with benz(a)anthracene co-treated with benzo(b)fluoranthene co-treated with chrysene] results in decreased expression of OR13L2 mRNA (PMID 27858113)
- [Benzo(a)pyrene co-treated with benz(a)anthracene co-treated with benzo(b)fluoranthene co-treated with chrysene] results in decreased expression of OR55B4 mRNA (PMID 27858113)
- [Benzo(a)pyrene co-treated with benz(a)anthracene co-treated with benzo(b)fluoranthene co-treated with chrysene] results in increased expression of ORM3 mRNA (PMID 27858113)
- [Benzo(a)pyrene co-treated with benz(a)anthracene co-treated with benzo(b)fluoranthene co-treated with chrysene] results in increased expression of P2RX7 mRNA (PMID 27858113)
- [Benzo(a)pyrene co-treated with benz(a)anthracene co-treated with benzo(b)fluoranthene co-treated with chrysene] results in decreased expression of PA2G4 mRNA (PMID 27858113)
- [Benzo(a)pyrene co-treated with benz(a)anthracene co-treated with benzo(b)fluoranthene co-treated with chrysene] results in decreased expression of PABPN1L mRNA (PMID 27858113)
- [Benzo(a)pyrene co-treated with benz(a)anthracene co-treated with benzo(b)fluoranthene co-treated with chrysene] results in increased expression of PALMD mRNA (PMID 27858113)
- [Benzo(a)pyrene co-treated with benz(a)anthracene co-treated with benzo(b)fluoranthene co-treated with chrysene] results in decreased expression of PAPOLA mRNA (PMID 27858113)
- [Benzo(a)pyrene co-treated with benz(a)anthracene co-treated with benzo(b)fluoranthene co-treated with chrysene] results in decreased expression of PARM1 mRNA (PMID 27858113)
- Diosmin inhibits the reaction [Benzo(a)pyrene results in increased cleavage of PARP1 protein] (PMID 32061149)
- [Benzo(a)pyrene co-treated with benz(a)anthracene co-treated with benzo(b)fluoranthene co-treated with chrysene] results in increased expression of PBK mRNA (PMID 27858113)
- [Benzo(a)pyrene co-treated with benz(a)anthracene co-treated with benzo(b)fluoranthene co-treated with chrysene] results in decreased expression of PBX1 mRNA (PMID 27858113)
- [Benzo(a)pyrene co-treated with benz(a)anthracene co-treated with benzo(b)fluoranthene co-treated with chrysene] results in increased expression of PCDH17 mRNA (PMID 27858113)
- [Benzo(a)pyrene co-treated with benz(a)anthracene co-treated with benzo(b)fluoranthene co-treated with chrysene] results in decreased expression of PCDHAC2 mRNA (PMID 27858113)
- [Benzo(a)pyrene co-treated with benz(a)anthracene co-treated with benzo(b)fluoranthene co-treated with chrysene] results in decreased expression of PCDHGA9 mRNA (PMID 27858113)
- hesperetin inhibits the reaction [Benzo(a)pyrene results in increased expression of PCNA protein] (PMID 26546711)
- Plant Extracts inhibits the reaction [Benzo(a)pyrene results in increased expression of PCNA mRNA] (PMID 20869020)
- Plant Extracts inhibits the reaction [Benzo(a)pyrene results in increased expression of PCNA protein] (PMID 20869020)
- thymoquinone inhibits the reaction [Benzo(a)pyrene results in increased expression of PCNA protein] (PMID 36193556)
- [Benzo(a)pyrene co-treated with benz(a)anthracene co-treated with benzo(b)fluoranthene co-treated with chrysene] results in increased expression of PDE4A mRNA (PMID 27858113)
- [arsenite co-treated with Benzo(a)pyrene] results in decreased expression of PDSS1 mRNA (PMID 15894712)
- [Benzo(a)pyrene co-treated with benz(a)anthracene co-treated with benzo(b)fluoranthene co-treated with chrysene] results in decreased expression of PEBP1 mRNA (PMID 27858113)
- [Benzo(a)pyrene co-treated with benz(a)anthracene co-treated with benzo(b)fluoranthene co-treated with chrysene] results in increased expression of PECAM1 mRNA (PMID 27858113)
- [Benzo(a)pyrene co-treated with benz(a)anthracene co-treated with benzo(b)fluoranthene co-treated with chrysene] results in increased expression of PER1 mRNA (PMID 27858113)
- [Benzo(a)pyrene co-treated with benz(a)anthracene co-treated with benzo(b)fluoranthene co-treated with chrysene] results in increased expression of PER2 mRNA (PMID 27858113)
- [Benzo(a)pyrene co-treated with benz(a)anthracene co-treated with benzo(b)fluoranthene co-treated with chrysene] results in increased expression of PER3 mRNA (PMID 27858113)
- [Benzo(a)pyrene co-treated with benz(a)anthracene co-treated with benzo(b)fluoranthene co-treated with chrysene] results in increased expression of PFKFB3 mRNA (PMID 27858113)
- [Benzo(a)pyrene co-treated with benz(a)anthracene co-treated with benzo(b)fluoranthene co-treated with chrysene] results in decreased expression of PGAP2 mRNA (PMID 27858113)
- [Potassium Dichromate co-treated with potassium chromate(VI)] inhibits the reaction [Benzo(a)pyrene results in increased expression of PGD mRNA] (PMID 14625279)
- [corannulene co-treated with Benzo(a)pyrene] results in increased expression of PHF11C mRNA (PMID 32417428)
- [Benzo(a)pyrene co-treated with benz(a)anthracene co-treated with benzo(b)fluoranthene co-treated with chrysene] results in increased expression of PHF19 mRNA (PMID 27858113)
- [Benzo(a)pyrene co-treated with benz(a)anthracene co-treated with benzo(b)fluoranthene co-treated with chrysene] results in decreased expression of PHF21A mRNA (PMID 27858113)
- [Benzo(a)pyrene co-treated with benz(a)anthracene co-treated with benzo(b)fluoranthene co-treated with chrysene] results in increased expression of PHLDA3 mRNA (PMID 27858113)
- [Benzo(a)pyrene co-treated with benz(a)anthracene co-treated with benzo(b)fluoranthene co-treated with chrysene] results in increased expression of PHLPP1 mRNA (PMID 27858113)
- POR protein affects the reaction [Benzo(a)pyrene results in increased mutagenesis of PIGA gene] (PMID 28111842)
- [Benzo(a)pyrene co-treated with benz(a)anthracene co-treated with benzo(b)fluoranthene co-treated with chrysene] results in decreased expression of PIGR mRNA (PMID 27858113)
- [Benzo(a)pyrene co-treated with benz(a)anthracene co-treated with benzo(b)fluoranthene co-treated with chrysene] results in decreased expression of PIM1 mRNA (PMID 27858113)
- [Benzo(a)pyrene co-treated with benz(a)anthracene co-treated with benzo(b)fluoranthene co-treated with chrysene] results in increased expression of PIMREG mRNA (PMID 27858113)
- [Benzo(a)pyrene co-treated with benz(a)anthracene co-treated with benzo(b)fluoranthene co-treated with chrysene] results in decreased expression of PINX1 mRNA (PMID 27858113)
- [Benzo(a)pyrene co-treated with benz(a)anthracene co-treated with benzo(b)fluoranthene co-treated with chrysene] results in increased expression of PIP4P1 mRNA (PMID 27858113)
- [Benzo(a)pyrene co-treated with benz(a)anthracene co-treated with benzo(b)fluoranthene co-treated with chrysene] results in increased expression of PKIG mRNA (PMID 27858113)
- [Benzo(a)pyrene co-treated with benz(a)anthracene co-treated with benzo(b)fluoranthene co-treated with chrysene] results in increased expression of PKN3 mRNA (PMID 27858113)
- [Benzo(a)pyrene co-treated with benz(a)anthracene co-treated with benzo(b)fluoranthene co-treated with chrysene] results in increased expression of PLAC8 mRNA (PMID 27858113)
- [Benzo(a)pyrene co-treated with benz(a)anthracene co-treated with benzo(b)fluoranthene co-treated with chrysene] results in decreased expression of PLAT mRNA (PMID 27858113)
- [arsenite co-treated with Benzo(a)pyrene] results in decreased expression of PLCB1 mRNA (PMID 15894712)
- [Benzo(a)pyrene co-treated with benz(a)anthracene co-treated with benzo(b)fluoranthene co-treated with chrysene] results in increased expression of PLCB1 mRNA (PMID 27858113)
- [Benzo(a)pyrene co-treated with benz(a)anthracene co-treated with benzo(b)fluoranthene co-treated with chrysene] results in increased expression of PLCD4 mRNA (PMID 27858113)
- [Benzo(a)pyrene co-treated with benz(a)anthracene co-treated with benzo(b)fluoranthene co-treated with chrysene] results in increased expression of PLK2 mRNA (PMID 27858113)
- [Benzo(a)pyrene co-treated with benz(a)anthracene co-treated with benzo(b)fluoranthene co-treated with chrysene] results in increased expression of PLK5 mRNA (PMID 27858113)
- [Benzo(a)pyrene co-treated with benz(a)anthracene co-treated with benzo(b)fluoranthene co-treated with chrysene] results in increased expression of PLSCR2 mRNA (PMID 27858113)
- [Benzo(a)pyrene co-treated with benz(a)anthracene co-treated with benzo(b)fluoranthene co-treated with chrysene] results in increased expression of PMAIP1 mRNA (PMID 27858113)
- [Benzo(a)pyrene co-treated with benz(a)anthracene co-treated with benzo(b)fluoranthene co-treated with chrysene] results in decreased expression of PMP22 mRNA (PMID 27858113)
- [Benzo(a)pyrene co-treated with benz(a)anthracene co-treated with benzo(b)fluoranthene co-treated with chrysene] results in decreased expression of PNMA2 mRNA (PMID 27858113)
- [Benzo(a)pyrene co-treated with benz(a)anthracene co-treated with benzo(b)fluoranthene co-treated with chrysene] results in increased expression of POLK mRNA (PMID 27858113)
- [Benzo(a)pyrene co-treated with benz(a)anthracene co-treated with benzo(b)fluoranthene co-treated with chrysene] results in decreased expression of PON2 mRNA (PMID 27858113)
- Capsaicin inhibits the reaction [Benzo(a)pyrene results in increased expression of POR protein] (PMID 19449198)
- [lipopolysaccharide, E coli O55-B5 co-treated with Benzo(a)pyrene] affects the expression of POR mRNA (PMID 28987381)
- Masoprocol inhibits the reaction [POR protein affects the reaction [Benzo(a)pyrene results in increased chemical synthesis of benzo(a)pyrene-7,8-dihydrodiol-9,10-epoxide-DNA]] (PMID 28111842)
- Phenolphthalein inhibits the reaction [POR protein affects the reaction [Benzo(a)pyrene results in increased chemical synthesis of benzo(a)pyrene-7,8-dihydrodiol-9,10-epoxide-DNA]] (PMID 28111842)
- POR protein affects the reaction [Benzo(a)pyrene affects the chemical synthesis of benzo(a)pyrene-DNA adduct] (PMID 29368147)
- POR protein affects the reaction [Benzo(a)pyrene affects the expression of SP1 protein] (PMID 21987461)
- POR protein affects the reaction [Benzo(a)pyrene results in increased abundance of F2-Isoprostanes] (PMID 21987461)
- POR protein affects the reaction [Benzo(a)pyrene results in increased chemical synthesis of benzo(a)pyrene-7,8-dihydrodiol-9,10-epoxide-DNA] (PMID 28111842)
- POR protein affects the reaction [Benzo(a)pyrene results in increased expression of SP4 protein] (PMID 21987461)
- POR protein affects the susceptibility to Benzo(a)pyrene (PMID 28111842, 29368147)
- POR protein results in decreased susceptibility to Benzo(a)pyrene (PMID 24530354)
- POR protein results in increased metabolism of Benzo(a)pyrene (PMID 21987461)
- POR protein results in increased susceptibility to Benzo(a)pyrene (PMID 21376747)
- Resveratrol inhibits the reaction [POR protein affects the reaction [Benzo(a)pyrene results in increased chemical synthesis of benzo(a)pyrene-7,8-dihydrodiol-9,10-epoxide-DNA]] (PMID 28111842)
- [Benzo(a)pyrene co-treated with benz(a)anthracene co-treated with benzo(b)fluoranthene co-treated with chrysene] results in increased expression of POU2AF1 mRNA (PMID 27858113)
- [Benzo(a)pyrene co-treated with benz(a)anthracene co-treated with benzo(b)fluoranthene co-treated with chrysene] results in increased expression of PPAP2A mRNA (PMID 27858113)
- [Benzo(a)pyrene co-treated with Dietary Fats] results in decreased expression of PPARA protein (PMID 31730885)
- Benzo(a)pyrene promotes the reaction [Dietary Fats results in decreased expression of PPARA mRNA] (PMID 31730885)
- Benzo(a)pyrene promotes the reaction [Lipopolysaccharides results in increased activity of PPARG protein] (PMID 27329536)
- Docosahexaenoic Acids promotes the reaction [Benzo(a)pyrene promotes the reaction [Lipopolysaccharides results in increased activity of PPARG protein]] (PMID 27329536)
- Docosahexaenoic Acids promotes the reaction [Benzo(a)pyrene results in increased activity of PPARG protein] (PMID 27329536)
- [Potassium Dichromate co-treated with potassium chromate(VI)] inhibits the reaction [Benzo(a)pyrene results in increased expression of PPIF mRNA] (PMID 14625279)
